Molecular mechanism by which the MYC2-LBD40/42-CRL3BPM4 module finely regulates tomato resistance to B
How tomatoes balance defense: Orchestration of gray mold immunity by the SlMYC2–SlLBD40/42–SlBPM4 module. Jiajun Wang, et al. Plant Cell. 2025 Nov;37(11). PMC12619059, F0

Schematic diagram of the molecular mechanism by which the MYC2-LBD40/42-CRL3BPM4 module finely regulates tomato resistance to B. cinerea. SlMYC2 acts as the core transcription factor in the JA signaling pathway regulating resistance to B. cinerea. During early infection, SlMYC2 promotes the expression of defense genes like ERF.C3 to combat the pathogen and also promotes increased transcription of SlLBD40 and SlLBD42. SlLBD40 and SlLBD42, in turn, inhibit the transcriptional activation of defense genes by SlMYC2. As the infection progresses, SlBPM4 transcript and protein levels are gradually induced by B. cinerea, leading to the ubiquitination and degradation of SlLBD40 and SlLBD42 via the 26S proteasome, thereby relieving their transcriptional repression of SlMYC2. Reprinted from Zhang et al. (2025), Figure 11

Text mining of the figure suggests these Homo sapiens genes: CUL3
